Compound: 4-O-Phospho-alpha-Kdo-(2->6)-lipid IVA
KEGG compound C19877

Properties
* Formula: C76H143N2O33P3
* Exact mass: 1704.8786
* Mol weight: 1705.8635

Reactions
* 3-Deoxy-D-manno-octulosonyl-lipid IV(A) + ATP <=> 4-O-Phospho-alpha-Kdo-(2->6)-lipid IVA + ADP (R09767, EC 2.7.1.166)

Pathways
* Lipopolysaccharide biosynthesis (map00540)

Classification
* Lipids > SL  Saccharolipids > SL02 Acylaminosugar glycans

Cross-references
* PubChem: 135626343
